A human disease entry

[Genes]
TNFRSF11A (TNF receptor superfamily member 11a)

[Pathways]
NF-kappa B signaling pathway (hsa04064)
Osteoclast differentiation (hsa04380)
Prolactin signaling pathway (hsa04917)

[Networks]
TNF signaling (nt06516)

This disease is Familial expansile osteolysis.
KEGG disease H02042
Category: Musculoskeletal disease

Familial expansile osteolysis (FEO) is a rare autosomal dominant disorder causing bone dysplasia. It is characterized by increased osteoclast activity, medullary expansion, and hearing and dental problems. The mutations in the TNFRSF11A gene encoding RANK have been identified. FEO is similar in some respects to Paget's disease but distinct enough in its clinical, radiological and histological findings to be classified as a separate disease.

[Classification]
Human diseases in ICD-11 classification > 15 Diseases of the musculoskeletal system or connective tissue > Osteopathies or chondropathies > FB86  Disorders associated with bone growth
Pathway-based classification of diseases > Signal transduction > nt06516  TNF signaling

[Cross-references]
ICD-11: FB86.2
MeSH: C536335
OMIM: 174810

[References]
Elahi E et al. Intragenic SNP haplotypes associated with 84dup18 mutation in TNFRSF11A in four FEO pedigrees suggest three independent origins for this mutation. J Bone Miner Metab 25:159-64 (2007) doi:10.1007/s00774-007-0748-x
Topham DG and Sampson MJ. Familial expansile osteolysis: An Australian case report of a Paget's Disease Mimic. J Med Imaging Radiat Oncol 60:370-3 (2016) doi:10.1111/1754-9485.12355
